Hexosamines
Homo sapiens, Comparative Toxicogenomics Database, MeSH D006595

Effects on cell and tissue processes:
- [Zoledronic Acid affects regulation of cellular metabolic process] which results in increased abundance of Hexosamines, in Kidney Tubules, Proximal, Epithelial Cells, Cell Line (PMID 28871336)
